Data on one enzyme class from the literature (BRENDA) (part 5 of 5)
Reaction: xylitol + NAD(P)+ = D-xylose + NAD(P)H + H+

pH Optimum:
- 7 assay at; Kluyveromyces marxianus [Zhang 2013]

Enzyme: EC 1.1.1.431: D-xylose reductase (NADPH).
Names used:
- cf. EC 1.1.1.21; Aspergillus niger [Terebieniec 2021]
- see also EC 1.1.1.21; Saccharomyces cerevisiae [Hossain 2019]
- ALR1; [Candida] intermedia [Mayr 2000]
- Cb-XR; [Candida] boidinii [Fan 2020]
- CbXR; [Candida] boidinii [Khoury 2009]
- CtXR; Candida tropicalis, Yamadazyma tenuis [Chen 2009, Kratzer 2006]
- D-xylose reductase; Aspergillus niger [de Groot 2005, Terebieniec 2021]
- D-xylose reductase 1; Candida tropicalis [Yokoyama 1995]
- D-xylose reductase 2; Candida tropicalis [Yokoyama 1995]
- D-xylose reductase 3; Candida tropicalis [Yokoyama 1995]
- DnXR; Debaryomyces nepalensis [Malla 2020, Paidimuddala 2018]
- GRE3; Saccharomyces cerevisiae [Hossain 2019]
- monospecific xylose reductase; [Candida] intermedia [Nidetzky 2003]
- msXR; [Candida] intermedia [Nidetzky 2003]
- msXR (Candida intermedia produces two isoforms of xylose reductase: one is NADPH-dependent (monospecific xylose reductase, msXR), and another prefers NADH about 4fold over NADPH (dual specific xylose reductase, dsXR, cf. 1.1.1.430)); [Candida] intermedia [Nidetzky 2003]
- NAD(P)H-dependent D-xylose reductase; Scheffersomyces stipitis [Khattab 2013]
- NAD(P)H-dependent D-xylose reductase (UniProt); Yamadazyma tenuis [Chang 2018]
- NAD(P)H-dependent xylose reductase; Yamadazyma tenuis [Krahulec 2009]
- NADPH dependent D-xylose reductase; Aspergillus niger [Terebieniec 2021]
- NADPH-dependent D-xylose reductase II,III (UniProt); Candida tropicalis [Chang 2018]
- NADPH-dependent xylose reductase; Scheffersomyces stipitis, [Candida] boidinii [Khattab 2013, Fan 2020]
- NADPH-preferring xylose reductase; Kluyveromyces marxianus [Zhang 2013]
- NRRL3_10868; Aspergillus niger [Terebieniec 2021]
- NRRL3_10868 (gene name, putative D-xylose/L-arabinose reductase); Aspergillus niger [Chroumpi 2021]
- SsXR; Scheffersomyces stipitis [Son 2018]
- Texr; Yamadazyma tenuis [Chang 2018]
- TrxR; Candida tropicalis [Chang 2018]
- XR1; Candida tropicalis [Yokoyama 1995]
- XR2; Candida tropicalis [Yokoyama 1995]
- XR3; Candida tropicalis [Yokoyama 1995]
- XRTL; Thermomyces lanuginosus [Zhang 2019]
- XYL1; Candida tropicalis, Trichoderma reesei, Ogataea siamensis, Scheffersomyces stipitis, Kazachstania humilis, Rhizopus arrhizus, [Candida] boidinii, Yamadazyma tenuis [Chen 2009, Hong 2014, Boontham 2014, Khattab 2013, Sim 2013, Jin 2019, Fan 2020, Chang 2018, Son 2018, Pratter 2015]
- xylose reductase; Yamadazyma tenuis, Meyerozyma guilliermondii, Zymomonas mobilis subsp. mobilis, Rhizopus arrhizus, Thermomyces lanuginosus, Saccharomyces cerevisiae, Debaryomyces nepalensis, Scheffersomyces stipitis, Kluyveromyces marxianus, [Candida] boidinii [Krahulec 2009, Branco 2009, Agrawal 2011, Jin 2019, Zhang 2019, Hossain 2019, Malla 2020, Paidimuddala 2018, Son 2018, Zhang 2013, Petschacher 2008, Khoury 2009]
- xyr8; Candida tropicalis [Chang 2018]
- XyrA; Aspergillus niger [Hasper 2000]
- XyrB; Aspergillus niger, Candida tropicalis [Terebieniec 2021, Chang 2018, Chroumpi 2021]

References:
[de Groot 2005] de Groot, M.J.; Prathumpai, W.; Visser, J.; Ruijter, G.J. Metabolic control analysis of Aspergillus niger L-arabinose catabolism (2005), Biotechnol. Prog., 21, 1610-1616.
[Chen 2009] Chen, L.C.; Huang, S.C.; Chuankhayan, P.; Chen, C.D.; Huang, Y.C.; Jeyakanthan, J.; Pang, H.F.; Men, L.C.; Chen, Y.C.; Wang, Y.K.; Liu, M.Y.; Wu, T.K.; Chen, C.J. Purification, crystallization and preliminary X-ray crystallographic analysis of xylose reductase from Candida tropicalis (2009), Acta Crystallogr. Sect. F, 65, 419-421.
[Kratzer 2006] Kratzer, R.; Leitgeb, S.; Wilson, D.K.; Nidetzky, B. Probing the substrate binding site of Candida tenuis xylose reductase (AKR2B5) with site-directed mutagenesis (2006), Biochem. J., 393, 51-58.
[Krahulec 2009] Krahulec, S.; Klimacek, M.; Nidetzky, B. Engineering of a matched pair of xylose reductase and xylitol dehydrogenase for xylose fermentation by Saccharomyces cerevisiae (2009), Biotechnol. J., 4, 684-694.
[Branco 2009] Branco, R.; dos Santos, J.; Sarrouh, B.; Rivaldi, J.; Pessoa Jr., A.; da Silva, S. Profiles of xylose reductase, xylitol dehydrogenase and xylitol production under different oxygen transfer volumetric coefficient values (2009), J. Chem. Technol. Biotechnol., 84, 326-330.
[Yokoyama 1995] Yokoyama, S.-I.; Suzuki, T.; Kawai, K.; Horitsu, H.; Takamizawa, K. Purification, characterization and structure analysis of NADPH-dependent D-xylose reductases from Candida tropicalis (1995), J. Ferment. Bioeng., 79, 217-223.
[Hasper 2000] Hasper, A.A.; Visser, J.; de Graaff, L.H. The Aspergillus niger transcriptional activator XlnR, which is involved in the degradation of the polysaccharides xylan and cellulose, also regulates D-xylose reductase gene expression (2000), Mol. Microbiol., 36, 193-200.
[Agrawal 2011] Agrawal, M.; Chen, R.R. Discovery and characterization of a xylose reductase from Zymomonas mobilis ZM4 (2011), Biotechnol. Lett., 33, 2127-2133.
[Hong 2014] Hong, Y.; Dashtban, M.; Kepka, G.; Chen, S.; Qin, W. Overexpression of D-xylose reductase (xyl 1) gene and antisense inhibition of D-xylulokinase (xyiH) gene increase xylitol production in Trichoderma reesei (2014), BioMed Res. Int., 2014, 169705.
[Boontham 2014] Boontham, W.; Srisuk, N.; Kokaew, K.; Treeyoung, P.; Limtong, S.; Thamchaipenet, A.; Yurimoto, H. Xylitol production by thermotolerant methylotrophic yeast Ogataea siamensis and its xylose reductase gene (XYL1) cloning (2014), Chiang Mai J. Sci., 41, 491-502.
[Khattab 2013] Khattab, S.M.; Saimura, M.; Kodaki, T. Boost in bioethanol production using recombinant Saccharomyces cerevisiae with mutated strictly NADPH-dependent xylose reductase and NADP+-dependent xylitol dehydrogenase (2013), J. Biotechnol., 165, 153-156.
[Sim 2013] Sim, H.S.; Park, E.H.; Kwon, S.Y.; Choi, S.K.; Lee, S.H.; Kim, M.D. Cloning of the xylose reductase gene of Candida milleri (2013), J. Microbiol. Biotechnol., 23, 984-992.
[Jin 2019] Jin, L.Q.; Xu, W.; Yang, B.; Liu, Z.Q.; Zheng, Y.G. Efficient biosynthesis of xylitol from xylose by coexpression of xylose reductase and glucose dehydrogenase in Escherichia coli (2019), Appl. Biochem. Biotechnol., 187, 1143-1157 .
[Zhang 2019] Zhang, M.; Puri, A.K.; Wang, Z.; Singh, S.; Permaul, K. A unique xylose reductase from Thermomyces lanuginosus effect of lignocellulosic substrates and inhibitors and applicability in lignocellulosic bioconversion (2019), Biores. Technol., 281, 374-381 .
[Fan 2020] Fan, E.S.; Lu, K.W.; Wen, R.C.; Shen, C.R. Photosynthetic reduction of xylose to xylitol using cyanobacteria (2020), Biotechnol. J., 15, e1900354 .
[Terebieniec 2021] Terebieniec, A.; Chroumpi, T.; Dilokpimol, A.; Aguilar-Pontes, M.V.; Maekelae, M.R.; de Vries, R.P. Characterization of D-xylose reductase, XyrB, from Aspergillus niger (2021), Biotechnol. Rep., 30, e00610 .
[Hossain 2019] Hossain, A.S.; Teparic, R.; Mrsa, V. Comparison of two models of surface display of xylose reductase in the Saccharomyces cerevisiae cell wall (2019), Enzyme Microb. Technol., 123, 8-14 .
[Malla 2020] Malla, S.; Gummadi, S.N. Counteraction of osmolytes on pH-induced unfolding of xylose reductase from Debaryomyces nepalensis NCYC 3413 (2020), Eur. Biophys. J., 49, 267-277 .
[Paidimuddala 2018] Paidimuddala, B.; Mohapatra, S.B.; Gummadi, S.N.; Manoj, N. Crystal structure of yeast xylose reductase in complex with a novel NADP-DTT adduct provides insights into substrate recognition and catalysis (2018), FEBS J., 285, 4445-4464 .
[Chang 2018] Chang, Z.; Liu, D.; Yang, Z.; Wu, J.; Zhuang, W.; Niu, H.; Ying, H. Efficient xylitol production from cornstalk hydrolysate using engineered Escherichia coli whole cells (2018), J. Agric. Food Chem., 66, 13209-13216 .
[Son 2018] Son, H.F.; Lee, S.M.; Kim, K.J. Structural insight into D-xylose utilization by xylose reductase from Scheffersomyces stipitis (2018), Sci. Rep., 8, 17442 .
[Pratter 2015] Pratter, S.M.; Eixelsberger, T.; Nidetzky, B. Systematic strain construction and process development Xylitol production by Saccharomyces cerevisiae expressing Candida tenuis xylose reductase in wild-type or mutant form (2015), Biores. Technol., 198, 732-738 .
[Nidetzky 2003] Nidetzky, B.; Brueggler, K.; Kratzer, R.; Mayr, P. Multiple forms of xylose reductase in Candida intermedia comparison of their functional properties using quantitative structure-activity relationships, steady-state kinetic analysis, and pH studies (2003), J. Agric. Food Chem., 51, 7930-7935 .
[Mayr 2000] Mayr, P.; Brueggler, K.; Kulbe, K.D.; Nidetzky, B. D-Xylose metabolism by Candida intermedia isolation and characterisation of two forms of aldose reductase with different coenzyme specificities (2000), J. Chromatogr. B Biomed. Sci. Appl., 737, 195-202 .
[Zhang 2013] Zhang, B.; Li, L.; Zhang, J.; Gao, X.; Wang, D.; Hong, J. Improving ethanol and xylitol fermentation at elevated temperature through substitution of xylose reductase in Kluyveromyces marxianus (2013), J. Ind. Microbiol. Biotechnol., 40, 305-316 .
[Chroumpi 2021] Chroumpi, T.; Peng, M.; Aguilar-Pontes, M.; Mueller, A.; Wang, M.; Yan, J.; Lipzen, A.; Ng, V.; Grigoriev, I.; Maekelae, M.; de Vries, R. Revisiting a 'simple' fungal metabolic pathway reveals redundancy, complexity and diversity (2021), Microb. Biotechnol., 14, 2525-2537 .
[Petschacher 2008] Petschacher, B.; Nidetzky, B. Altering the coenzyme preference of xylose reductase to favor utilization of NADH enhances ethanol yield from xylose in a metabolically engineered strain of Saccharomyces cerevisiae (2008), Microb. Cell Fact., 7, 0000 .
[Khoury 2009] Khoury, G.A.; Fazelinia, H.; Chin, J.W.; Pantazes, R.J.; Cirino, P.C.; Maranas, C.D. Computational design of Candida boidinii xylose reductase for altered cofactor specificity (2009), Protein Sci., 18, 2125-2138 .